Organism: Rhodobacterales
Source: RegPrecise 3
Regulator type: Transcription factor
Regulation mode: repressor
Genomes: Silicibacter TM1040 (6 genes); Roseovarius nubinhibens ISM (5 genes); Oceanicaulis alexandrii HTCC2633 (5 genes); Hyphomonas neptunium ATCC 15444 (6 genes); Silicibacter pomeroyi DSS-3 (6 genes); Rhodobacter sphaeroides 2.4.1 (5 genes); Oceanicola granulosus HTCC2516 (5 genes); Roseobacter sp. MED193 (5 genes); Roseovarius sp. 217 (7 genes); Paracoccus denitrificans PD1222 (12 genes)
Most common sites: ATTATGTCTATACATATT, AATATGTATAGACATAAT, AATAAGTTTAGACATAGA, TCTATGTCTAAACTTATT, CTTATGTATAGACATAAC, AATATGTAGGTACATATT

Regulated gene orthologs, most conserved first:
- hutI (Imidazolonepropionase (EC 3.5.2.7)): 10 of 10 genomes (TM1040_3004, ISM_05640, OA2633_11044, HNE_2395, SPO2191, RSP_2934, OG2516_07747, MED193_01670, ROS217_11786, Pden_0710)
- hutH (Histidine ammonia-lyase (EC 4.3.1.3)): 10 of 10 genomes (TM1040_3005, ISM_05635, OA2633_11049, HNE_2396, SPO2192, RSP_2935, OG2516_07742, MED193_01675, ROS217_11781, Pden_0711)
- hutU (Urocanate hydratase (EC 4.2.1.49)): 10 of 10 genomes (TM1040_3007, ISM_05630, OA2633_11054, HNE_2398, SPO2193, RSP_2936, OG2516_07727, MED193_01685, ROS217_11776, Pden_0715)
- hutF (Formiminoglutamic iminohydrolase (EC 3.5.3.13)): 9 of 10 genomes (TM1040_3003, ISM_02740, HNE_2394, SPO2194, RSP_2933, OG2516_07752, MED193_01665, ROS217_15950, Pden_0709)
- hutC (Histidine utilization repressor, GntR family): 8 of 10 genomes (TM1040_3642, ISM_02745, OA2633_11039, HNE_2393, SPO2190, RSP_2932, ROS217_15955, Pden_0708)
- hutG (N-formylglutamate deformylase (EC 3.5.1.68)): 7 of 10 genomes (TM1040_3006, HNE_2397, SPOA0448, OG2516_07737, MED193_01680, ROS217_15945, Pden_0712)
- hutG2 (Formiminoglutamase (EC 3.5.3.8)): 1 of 10 genomes (OA2633_11059)
- COG1804 (CaiB) (CAIB/BAIF family protein): 1 of 10 genomes (Pden_0713)
- COG1960 (CaiA) (Acyl-CoA dehydrogenase, short-chain specific (EC 1.3.99.2)): 1 of 10 genomes (Pden_0714)
- COG834 (HisJ) (ABC amino acid transporter, periplasmic binding protein): 1 of 10 genomes (Pden_0716)
- COG765 (HisM) (ABC amino acid transporter, permease component): 1 of 10 genomes (Pden_0717)
- COG4160 (ArtM) (ABC amino acid transporter, permease component): 1 of 10 genomes (Pden_0718)
- COG1126 (GlnQ) (ABC amino acid transporter, ATPase component): 1 of 10 genomes (Pden_0719)

Regulog: HutC - Rhodobacterales
Biological process: Histidine utilization
Effector: cis-Urocanic acid
Regulator family: GntR/Others
